Organism: Homo sapiens

Regulation collected from pathway and interaction resources:
- POLR2A (DNA-directed RNA polymerase II subunit RPB1) activates [this complex] [SIGNOR; PMID 20457598]

Intercellular roles and location: intracellular

Target: INTS1+INTS10+INTS11+INTS12+INTS13+INTS14+INTS2+INTS3+INTS4+INTS5+INTS6+INTS7+INTS8+INTS9
Identifier: complex of Q5TA45_Q68E01_Q6P9B9_Q75QN2_Q8N201_Q96CB8_Q96HW7_Q96SY0_Q9H0H0_Q9NV88_Q9NVH2_Q9NVM9_Q9NVR2_Q9UL03